Organism: Bos taurus
Type: enzyme
General function: Involved in cytoskeletal protein binding
Specific function: Cell surface proteoglycan that bears heparan sulfate. Regulates dendritic arbor morphogenesis (By similarity).

Associated metabolites
Heparan sulfate

Protein: Syndecan-2 (gene SDC2, UniProt Q58DD4, BMDBP01578)